IER3-AS1 (Homo sapiens): relations recorded in Comparative Toxicogenomics Database

IER3-AS1 is affected by S-(1,2-dichlorovinyl)-L-cysteine [PMID 35811015]; lipopolysaccharide [PMID 35811015]; sodium arsenite [PMID 34032870].